MNXR110986: (3S)-3-hydroxyacyl-CoA hydro-lyase

Reaction: a (3S)-3-hydroxyacyl-CoA = a (3E)-enoyl-CoA + H2O
Not balanced or not checked.
Compounds:
- a (3S)-3-hydroxyacyl-CoA (MNXM729189; chebi:57318), C24H35N7O18P3S*, charge -4, SMILES [*][C@H](O)CC(=O)SCCNC(=O)CCNC(=O)[C@H](O)C(C)(C)COP(=O)([O-])OP(=O)([O-])OC[C@H]1O[C@@H](N2C=NC3=C2N=CN=C3N)[C@H](O)[C@@H]1OP(=O)([O-])[O-]
- a (3E)-enoyl-CoA (MNXM96402; chebi:58521), C25H35N7O17P3S*, charge -4, SMILES [*]/C=C/CC(=O)SCCNC(=O)CCNC(=O)[C@H](O)C(C)(C)COP(=O)([O-])OP(=O)([O-])OC[C@H]1O[C@@H](N2C=NC3=C2N=CN=C3N)[C@H](O)[C@@H]1OP(=O)([O-])[O-]
- H2O (WATER; mnx:WATER), H2O, charge 0, SMILES [H]O[H]
EC numbers: 4.2.1.17 (enoyl-CoA hydratase)

The same reaction in each source database:
- KEGG R07314 ((3S)-3-hydroxyacyl-CoA hydro-lyase): (3S)-3-Hydroxyacyl-CoA <=> (3E)-3-Enoyl-CoA + H2O
- ModelSEED rxn07234 ((3S)-3-hydroxyacyl-CoA hydro-lyase; R07314): (S)-3-Hydroxyacyl-CoA = H2O + trans-3-Enoyl-CoA
